MNXR161804: Phospholipid: diacylglycerol acyltransferase (18:1(9Z)/16:1(9Z)/16:1(9Z))

Reaction: 1-14:0-2-lysophosphatidylcholine + Triacylglycerol (18:1(9Z)/16:1(9Z)/16:1(9Z)) = Phosphatidylcholine(14:0/16:1(9Z)) + 1,2-Diacyl-sn-glycerol (1-(9Z)-octadecenoyl,2-(9Z)-hexadecenoyl, 18:1(9Z)/16:1(9Z))
Not balanced or not checked.
Compounds:
- 1-14:0-2-lysophosphatidylcholine (MNXM1091648; biggM:1agpc140)
- Triacylglycerol (18:1(9Z)/16:1(9Z)/16:1(9Z)) (MNXM1094216; biggM:tag1819Z1619Z1619Z)
- Phosphatidylcholine(14:0/16:1(9Z)) (MNXM1093704; biggM:pc1401619Z)
- 1,2-Diacyl-sn-glycerol (1-(9Z)-octadecenoyl,2-(9Z)-hexadecenoyl, 18:1(9Z)/16:1(9Z)) (MNXM147343; biggM:12dgr1819Z1619Z)

The same reaction in each source database:
- BiGG PLDAGAT_OLE_HDE_HDE_PC_1_c (Phospholipid: diacylglycerol acyltransferase (18:1(9Z)/16:1(9Z)/16:1(9Z))): 1-14:0-2-lysophosphatidylcholine + Triacylglycerol (18:1(9Z)/16:1(9Z)/16:1(9Z)) = 1,2-Diacyl-sn-glycerol (1-(9Z)-octadecenoyl,2-(9Z)-hexadecenoyl, 18:1(9Z)/16:1(9Z)) + Phosphatidylcholine(14:0/16:1(9Z))
